MNXR146851: NADH:ferrileghemoglobin oxidoreductase

Reaction: NADH + 2 Ferrileghemoglobin = 2 Ferroleghemoglobin + NAD(+)
Not balanced or not checked.
Compounds:
- NADH (MNXM10; chebi:57945), C21H27N7O14P2, charge -2, SMILES NC(=O)C1=CN([C@@H]2O[C@H](COP(=O)([O-])OP(=O)([O-])OC[C@H]3O[C@@H](N4C=NC5=C4N=CN=C5N)[C@H](O)[C@@H]3O)[C@@H](O)[C@H]2O)C=CC1
- Ferrileghemoglobin (MNXM741374; keggC:C02683)
- Ferroleghemoglobin (MNXM741379; keggC:C02685)
- NAD(+) (MNXM8; chebi:57540), C21H26N7O14P2, charge -1, SMILES NC(=O)C1=CC=C[N+]([C@@H]2O[C@H](COP(=O)([O-])OP(=O)([O-])OC[C@H]3O[C@@H](N4C=NC5=C4N=CN=C5N)[C@H](O)[C@@H]3O)[C@@H](O)[C@H]2O)=C1
EC numbers: 1.6.2.6 (leghemoglobin reductase)

The same reaction in each source database:
- KEGG R00101 (NADH:ferrileghemoglobin oxidoreductase): NADH + 2 Ferrileghemoglobin <=> NAD+ + 2 Ferroleghemoglobin + H+
